Organism: Homo sapiens

Regulation collected from pathway and interaction resources:
- BIRC6+RPS27A complex activates [this gene product] [SIGNOR; PMID 34199813]
- BIRC6+UBA52 complex activates [this gene product] [SIGNOR; PMID 34199813]
- BIRC6+UBB complex activates [this gene product] [SIGNOR; PMID 34199813]
- BIRC6+UBC complex activates [this gene product] [SIGNOR; PMID 34199813]
- RPS27A+UBE2A complex activates [this gene product] [SIGNOR; PMID 34199813]
- RPS27A+UBE2B complex activates [this gene product] [SIGNOR; PMID 34199813]
- RPS27A+UBE2C complex activates [this gene product] [SIGNOR; PMID 34199813]
- RPS27A+UBE2D1 complex activates [this gene product] [SIGNOR; PMID 34199813]
- RPS27A+UBE2D2 complex activates [this gene product] [SIGNOR; PMID 34199813]
- RPS27A+UBE2D3 complex activates [this gene product] [SIGNOR; PMID 34199813]
- RPS27A+UBE2D4 complex activates [this gene product] [SIGNOR; PMID 34199813]
- RPS27A+UBE2E1 complex activates [this gene product] [SIGNOR; PMID 34199813]
- RPS27A+UBE2E2 complex activates [this gene product] [SIGNOR; PMID 34199813]
- RPS27A+UBE2E3 complex activates [this gene product] [SIGNOR; PMID 34199813]
- RPS27A+UBE2G1 complex activates [this gene product] [SIGNOR; PMID 34199813]
- RPS27A+UBE2G2 complex activates [this gene product] [SIGNOR; PMID 34199813]
- RPS27A+UBE2H complex activates [this gene product] [SIGNOR; PMID 34199813]
- RPS27A+UBE2I complex activates [this gene product] [SIGNOR; PMID 34199813]
- RPS27A+UBE2J1 complex activates [this gene product] [SIGNOR; PMID 34199813]
- RPS27A+UBE2J2 complex activates [this gene product] [SIGNOR; PMID 34199813]
- RPS27A+UBE2K complex activates [this gene product] [SIGNOR; PMID 34199813]
- RPS27A+UBE2L3 complex activates [this gene product] [SIGNOR; PMID 34199813]
- RPS27A+UBE2L5 complex activates [this gene product] [SIGNOR; PMID 34199813]
- RPS27A+UBE2L6 complex activates [this gene product] [SIGNOR; PMID 34199813]
- RPS27A+UBE2M complex activates [this gene product] [SIGNOR; PMID 34199813]
- RPS27A+UBE2N complex activates [this gene product] [SIGNOR; PMID 34199813]
- RPS27A+UBE2NL complex activates [this gene product] [SIGNOR; PMID 34199813]
- RPS27A+UBE2Q1 complex activates [this gene product] [SIGNOR; PMID 34199813]
- RPS27A+UBE2Q2 complex activates [this gene product] [SIGNOR; PMID 34199813]
- RPS27A+UBE2R2 complex activates [this gene product] [SIGNOR; PMID 34199813]
- RPS27A+UBE2S complex activates [this gene product] [SIGNOR; PMID 34199813]
- RPS27A+UBE2T complex activates [this gene product] [SIGNOR; PMID 34199813]
- RPS27A+UBE2U complex activates [this gene product] [SIGNOR; PMID 34199813]
- RPS27A+UBE2V1 complex activates [this gene product] [SIGNOR; PMID 34199813]
- RPS27A+UBE2V2 complex activates [this gene product] [SIGNOR; PMID 34199813]
- RPS27A+UBE2W complex activates [this gene product] [SIGNOR; PMID 34199813]
- RPS27A+UBE2Z complex activates [this gene product] [SIGNOR; PMID 34199813]
- UBA52+UBE2A complex activates [this gene product] [SIGNOR; PMID 34199813]
- UBA52+UBE2B complex activates [this gene product] [SIGNOR; PMID 34199813]
- UBA52+UBE2C complex activates [this gene product] [SIGNOR; PMID 34199813]
- UBA52+UBE2D1 complex activates [this gene product] [SIGNOR; PMID 34199813]
- UBA52+UBE2D2 complex activates [this gene product] [SIGNOR; PMID 34199813]
- UBA52+UBE2D3 complex activates [this gene product] [SIGNOR; PMID 34199813]
- UBA52+UBE2D4 complex activates [this gene product] [SIGNOR; PMID 34199813]
- UBA52+UBE2E1 complex activates [this gene product] [SIGNOR; PMID 34199813]
- UBA52+UBE2E2 complex activates [this gene product] [SIGNOR; PMID 34199813]
- UBA52+UBE2E3 complex activates [this gene product] [SIGNOR; PMID 34199813]
- UBA52+UBE2G1 complex activates [this gene product] [SIGNOR; PMID 34199813]
- UBA52+UBE2G2 complex activates [this gene product] [SIGNOR; PMID 34199813]
- UBA52+UBE2H complex activates [this gene product] [SIGNOR; PMID 34199813]
- UBA52+UBE2I complex activates [this gene product] [SIGNOR; PMID 34199813]
- UBA52+UBE2J1 complex activates [this gene product] [SIGNOR; PMID 34199813]
- UBA52+UBE2J2 complex activates [this gene product] [SIGNOR; PMID 34199813]
- UBA52+UBE2K complex activates [this gene product] [SIGNOR; PMID 34199813]
- UBA52+UBE2L3 complex activates [this gene product] [SIGNOR; PMID 34199813]
- UBA52+UBE2L5 complex activates [this gene product] [SIGNOR; PMID 34199813]
- UBA52+UBE2L6 complex activates [this gene product] [SIGNOR; PMID 34199813]
- UBA52+UBE2M complex activates [this gene product] [SIGNOR; PMID 34199813]
- UBA52+UBE2N complex activates [this gene product] [SIGNOR; PMID 34199813]
- UBA52+UBE2NL complex activates [this gene product] [SIGNOR; PMID 34199813]
- UBA52+UBE2Q1 complex activates [this gene product] [SIGNOR; PMID 34199813]
- UBA52+UBE2Q2 complex activates [this gene product] [SIGNOR; PMID 34199813]
- UBA52+UBE2R2 complex activates [this gene product] [SIGNOR; PMID 34199813]
- UBA52+UBE2S complex activates [this gene product] [SIGNOR; PMID 34199813]
- UBA52+UBE2T complex activates [this gene product] [SIGNOR; PMID 34199813]
- UBA52+UBE2U complex activates [this gene product] [SIGNOR; PMID 34199813]
- UBA52+UBE2V1 complex activates [this gene product] [SIGNOR; PMID 34199813]
- UBA52+UBE2V2 complex activates [this gene product] [SIGNOR; PMID 34199813]
- UBA52+UBE2W complex activates [this gene product] [SIGNOR; PMID 34199813]
- UBA52+UBE2Z complex activates [this gene product] [SIGNOR; PMID 34199813]
- UBB+UBE2A complex activates [this gene product] [SIGNOR; PMID 34199813]
- UBB+UBE2B complex activates [this gene product] [SIGNOR; PMID 34199813]
- UBB+UBE2C complex activates [this gene product] [SIGNOR; PMID 34199813]
- UBB+UBE2D1 complex activates [this gene product] [SIGNOR; PMID 34199813]
- UBB+UBE2D2 complex activates [this gene product] [SIGNOR; PMID 34199813]
- UBB+UBE2D3 complex activates [this gene product] [SIGNOR; PMID 34199813]
- UBB+UBE2D4 complex activates [this gene product] [SIGNOR; PMID 34199813]
- UBB+UBE2E1 complex activates [this gene product] [SIGNOR; PMID 34199813]
- UBB+UBE2E2 complex activates [this gene product] [SIGNOR; PMID 34199813]
- UBB+UBE2E3 complex activates [this gene product] [SIGNOR; PMID 34199813]
- UBB+UBE2G1 complex activates [this gene product] [SIGNOR; PMID 34199813]
- UBB+UBE2G2 complex activates [this gene product] [SIGNOR; PMID 34199813]
- UBB+UBE2H complex activates [this gene product] [SIGNOR; PMID 34199813]
- UBB+UBE2I complex activates [this gene product] [SIGNOR; PMID 34199813]
- UBB+UBE2J1 complex activates [this gene product] [SIGNOR; PMID 34199813]
- UBB+UBE2J2 complex activates [this gene product] [SIGNOR; PMID 34199813]
- UBB+UBE2K complex activates [this gene product] [SIGNOR; PMID 34199813]
- UBB+UBE2L3 complex activates [this gene product] [SIGNOR; PMID 34199813]
- UBB+UBE2L5 complex activates [this gene product] [SIGNOR; PMID 34199813]
- UBB+UBE2L6 complex activates [this gene product] [SIGNOR; PMID 34199813]
- UBB+UBE2M complex activates [this gene product] [SIGNOR; PMID 34199813]
- UBB+UBE2N complex activates [this gene product] [SIGNOR; PMID 34199813]
- UBB+UBE2NL complex activates [this gene product] [SIGNOR; PMID 34199813]
- UBB+UBE2Q1 complex activates [this gene product] [SIGNOR; PMID 34199813]
- UBB+UBE2Q2 complex activates [this gene product] [SIGNOR; PMID 34199813]
- UBB+UBE2R2 complex activates [this gene product] [SIGNOR; PMID 34199813]
- UBB+UBE2S complex activates [this gene product] [SIGNOR; PMID 34199813]
- UBB+UBE2T complex activates [this gene product] [SIGNOR; PMID 34199813]
- UBB+UBE2U complex activates [this gene product] [SIGNOR; PMID 34199813]
- UBB+UBE2V1 complex activates [this gene product] [SIGNOR; PMID 34199813]
- UBB+UBE2V2 complex activates [this gene product] [SIGNOR; PMID 34199813]
- UBB+UBE2W complex activates [this gene product] [SIGNOR; PMID 34199813]
- UBB+UBE2Z complex activates [this gene product] [SIGNOR; PMID 34199813]
- UBC+UBE2A complex activates [this gene product] [SIGNOR; PMID 34199813]
- UBC+UBE2B complex activates [this gene product] [SIGNOR; PMID 34199813]
- UBC+UBE2C complex activates [this gene product] [SIGNOR; PMID 34199813]
- UBC+UBE2D1 complex activates [this gene product] [SIGNOR; PMID 34199813]
- UBC+UBE2D2 complex activates [this gene product] [SIGNOR; PMID 34199813]
- UBC+UBE2D3 complex activates [this gene product] [SIGNOR; PMID 34199813]
- UBC+UBE2D4 complex activates [this gene product] [SIGNOR; PMID 34199813]
- UBC+UBE2E1 complex activates [this gene product] [SIGNOR; PMID 34199813]
- UBC+UBE2E2 complex activates [this gene product] [SIGNOR; PMID 34199813]
- UBC+UBE2E3 complex activates [this gene product] [SIGNOR; PMID 34199813]
- UBC+UBE2G1 complex activates [this gene product] [SIGNOR; PMID 34199813]
- UBC+UBE2G2 complex activates [this gene product] [SIGNOR; PMID 34199813]
- UBC+UBE2H complex activates [this gene product] [SIGNOR; PMID 34199813]
- UBC+UBE2I complex activates [this gene product] [SIGNOR; PMID 34199813]
- UBC+UBE2J1 complex activates [this gene product] [SIGNOR; PMID 34199813]
- UBC+UBE2J2 complex activates [this gene product] [SIGNOR; PMID 34199813]
- UBC+UBE2K complex activates [this gene product] [SIGNOR; PMID 34199813]
- UBC+UBE2L3 complex activates [this gene product] [SIGNOR; PMID 34199813]
- UBC+UBE2L5 complex activates [this gene product] [SIGNOR; PMID 34199813]
- UBC+UBE2L6 complex activates [this gene product] [SIGNOR; PMID 34199813]
- UBC+UBE2M complex activates [this gene product] [SIGNOR; PMID 34199813]
- UBC+UBE2N complex activates [this gene product] [SIGNOR; PMID 34199813]
- UBC+UBE2NL complex activates [this gene product] [SIGNOR; PMID 34199813]
- UBC+UBE2Q1 complex activates [this gene product] [SIGNOR; PMID 34199813]
- UBC+UBE2Q2 complex activates [this gene product] [SIGNOR; PMID 34199813]
- UBC+UBE2R2 complex activates [this gene product] [SIGNOR; PMID 34199813]
- UBC+UBE2S complex activates [this gene product] [SIGNOR; PMID 34199813]
- UBC+UBE2T complex activates [this gene product] [SIGNOR; PMID 34199813]
- UBC+UBE2U complex activates [this gene product] [SIGNOR; PMID 34199813]
- UBC+UBE2V1 complex activates [this gene product] [SIGNOR; PMID 34199813]
- UBC+UBE2V2 complex activates [this gene product] [SIGNOR; PMID 34199813]
- UBC+UBE2W complex activates [this gene product] [SIGNOR; PMID 34199813]
- UBC+UBE2Z complex activates [this gene product] [SIGNOR; PMID 34199813]
- AR (Androgen receptor) regulates transcription of [this gene product] [HTRIdb; PMID 20610535]
- E2F4 (Transcription factor E2F4) regulates transcription of [this gene product] [HOCOMOCO, HTRIdb, PAZAR, DoRothEA confidence C; PMID 17531812]
- FOXP3 (Forkhead box protein P3) regulates transcription of [this gene product] [HTRIdb; PMID 20554955]
- Binding partners, no direction known: PTEN [BioGRID, HINT; PMID 30741721, 30631154]; UBE2D2 [BioGRID, HINT; PMID 30095198, 29643511]

Intercellular roles and location: intracellular

Target: MEX3C
Identifier: Q5U5Q3
Protein name: RNA-binding E3 ubiquitin-protein ligase MEX3C